EC 1.1.99.39: D-2-hydroxyglutarate dehydrogenase (BRENDA)
Reaction: (R)-2-hydroxyglutarate + acceptor = 2-oxoglutarate + reduced acceptor
Class: Oxidoreductases > Acting on the CH-OH group of donors > With unknown physiological acceptors
Synonyms: 2-hydroxyglutarate dehydrogenase, AtD-2HGDH, D-2-HGA, D2-hydroxyglutarate dehydrogenase, D2HGDH
MetaCyc pathways: L-lysine degradation V

Protein in Pseudomonas stutzeri: studied in [Guo 2018, Zhang 2017]
Natural substrates and products in Pseudomonas stutzeri: (R)-2-hydroxyglutarate + electron transfer flavoprotein -> 2-oxoglutarate + reduced electron transfer flavoprotein [Guo 2018]; (R)-2-hydroxyglutarate + acceptor -> 2-oxoglutarate + reduced acceptor [Zhang 2017]
Substrates and products in Pseudomonas stutzeri: (R)-2-hydroxyglutarate + phenazinemethosulfate -> 2-oxoglutarate + reduced phenazinemethosulfate [Guo 2018]; (R)-2-hydroxyglutarate + cytochrome c -> 2-oxoglutarate + reduced cytochrome c [Zhang 2017]; (R)-2-hydroxyglutarate + electron transfer flavoprotein -> 2-oxoglutarate + reduced electron transfer flavoprotein [Zhang 2017]
Cofactors in Pseudomonas stutzeri: FAD (the enzyme binds one flavin adenine dinucleotide) [Zhang 2017]
KM in Pseudomonas stutzeri: 0.00471 mM for electron transfer flavoprotein (pH 7.4, 30°C) [Guo 2018]; 0.17 mM for (R)-2-hydroxyglutarate (pH 7.4, 30°C) [Guo 2018]; 0.00771 mM for electron transfer flavoprotein (pH 7.4, 37°C) [Zhang 2017]; 0.17 mM for (R)-2-hydroxyglutarate (pH 7.4, 37°C) [Zhang 2017]; 0.21 mM for cytochrome c (pH 7.4, 37°C) [Zhang 2017]
kcat in Pseudomonas stutzeri: 4.62 s-1 for electron transfer flavoprotein (pH 7.4, 30°C) [Guo 2018]; 7.9 s-1 for (R)-2-hydroxyglutarate (pH 7.4, 30°C) [Guo 2018]; 1.46 s-1 for cytochrome c (pH 7.4, 37°C) [Zhang 2017]; 7.9 s-1 for (R)-2-hydroxyglutarate (pH 7.4, 37°C) [Zhang 2017]; 12.98 s-1 for electron transfer flavoprotein (pH 7.4, 37°C) [Zhang 2017]
kcat/KM in Pseudomonas stutzeri: 45.39 mM-1 s-1 for (R)-2-hydroxyglutarate (pH 7.4, 30°C) [Guo 2018]; 980.82 mM-1 s-1 for electron transfer flavoprotein (pH 7.4, 30°C) [Guo 2018]; 6.9 mM-1 s-1 for cytochrome c (pH 7.4, 37°C) [Zhang 2017]; 45.38 mM-1 s-1 for (R)-2-hydroxyglutarate (pH 7.4, 37°C) [Zhang 2017]; 1716.7 mM-1 s-1 for electron transfer flavoprotein (pH 7.4, 37°C) [Zhang 2017]
Function in Pseudomonas stutzeri: physiological function (the enzyme plays a dual role in L-serine biosynthesis and D-malate utilization) [Guo 2018]; malfunction (deletion mutant displays decreased growth. The defect is rescued by adding L-serine) [Zhang 2017]; physiological function (the enzyme is functionally tied to L-serine synthesis. D-2-Hydroxyglutarate-mediated coupling between D-3-phosphoglycerate dehydrogenase (SerA) and D-2-hydroxyglutarate dehydrogenase drives bacterial L-serine synthesis) [Zhang 2017]
Subunits in Pseudomonas stutzeri: homodimer [Zhang 2017]
Cloning in Pseudomonas stutzeri: expression in Escherichia coli [Guo 2018]; expressed as a His-tagged protein [Zhang 2017]
Purification in Pseudomonas stutzeri: nickel-affinity chromatography [Guo 2018]
Names used in Pseudomonas stutzeri: D-2-HG dehydrogenase [Guo 2018]; D2HGDH [Guo 2018, Zhang 2017]

Protein in Homo sapiens: studied in [Struys 2005]; D2HGDH (Q8N465) [Lin 2015, Toplak 2019, Berger 2019]
Natural substrates and products in Homo sapiens: description of two pathogenic mutations in the D-2-hydroxyglutarate dehydrogenase gene causing D-2-HGA with a very mild clinical presentation: a splice error (IVS4-2A->G) and a missense mutation (c.1315A->G, p.Asn439Asp). Mutations in the D-2-hydroxyglutarate dehydrogenase gene cause bith the severe and mild phenotypes of D-2-HGA [Struys 2005]; (R)-2-hydroxyglutarate + acceptor -> 2-oxoglutarate + reduced acceptor [Lin 2015]; (R)-2-hydroxyglutarate + electron transfer flavoprotein -> 2-oxoglutarate + reduced electron transfer flavoprotein [Toplak 2019]
Substrates and products in Homo sapiens: (R)-2-hydroxyglutarate + phenazine methosulfate -> 2-oxoglutarate + reduced phenazine methosulfate [Berger 2019]
Cofactors in Homo sapiens: FAD [Lin 2015, Toplak 2019]
Function in Homo sapiens: metabolism (the enzyme elevates 2-oxoglutarate levels, influencing histone and DNA methylation, and HIF1alpha hydroxylation, and induces mitochondrial isocitrate dehydrogenase activity) [Lin 2015]; physiological function (the enzyme directly reduces recombinant human electron transferring flavoprotein (ETF), thus establishing a metabolic link between the oxidation of D-2-hydroxyglutarate and the mitochondrial electron transport chain) [Toplak 2019]
Expression in Homo sapiens: up-regulated (expression of the enzyme is upregulated in the presence of high endogenous concentrations of (S)-2-hydroxyglutarate) [Berger 2019]
Localisation in Homo sapiens: mitochondrion [Lin 2015]
Source tissue in Homo sapiens: blood [Struys 2005]; HEK-293 cell [Lin 2015]; HT-1080 cell [Berger 2019]; MCF-7 cell [Berger 2019]
Variants in Homo sapiens: A208T (inactive) [Lin 2015]; A426T (inactive) [Lin 2015]; G131X (inactive) [Lin 2015]; R212W (inactive) [Lin 2015]; R421H (inactive) [Lin 2015]; I147S (D-2-hydroxyglutaric aciduria disease-related variant. The cofactor binding site is compromised by the single amino acid replacement. The variant forms aggregates that are unable to bind the FAD cofactor) [Toplak 2019]; V444A (D-2-hydroxyglutaric aciduria disease-related variant. The cofactor binding site is compromised by the single amino acid replacement. The variant forms aggregates that are unable to bind the FAD cofactor) [Toplak 2019]
pH optimum in Homo sapiens: 7.6 [Berger 2019]
Cloning in Homo sapiens: expression in Escherichia coli [Toplak 2019]
Names used in Homo sapiens: D-2-HGA [Struys 2005]; D2-hydroxyglutarate dehydrogenase [Lin 2015]; D2HGDH [Lin 2015, Toplak 2019]; D-2-hydroxyglutarate dehydrogenase [Berger 2019]; D2HDH [Berger 2019]

Protein in Arabidopsis thaliana: D2HGDH (O23240) [Engqvist 2009]; ecotype Col-0 [Araujo 2010]
Natural substrates and products in Arabidopsis thaliana: (R)-2-hydroxyglutarate + acceptor -> 2-oxoglutarate + reduced acceptor [Engqvist 2009, Araujo 2010]
Substrates and products in Arabidopsis thaliana: (R)-2-hydroxyglutarate + oxidized 2,6-dichlorophenolindophenol -> 2-oxoglutarate + reduced 2,6-dichlorophenolindophenol [Engqvist 2009]; low activity with D-lactate, D-2-hydroxybutyrate, meso-tartrate [Engqvist 2009]
Cofactors in Arabidopsis thaliana: no reaction with NAD+, NADP+ or cytochrome c [Engqvist 2009]
KM in Arabidopsis thaliana: 0.584 mM for (R)-2-hydroxyglutarate (25°C, pH 8.75, cofactor oxidized 2,6-dichlorophenolindophenol) [Engqvist 2009]
kcat in Arabidopsis thaliana: 0.8 s-1 for (R)-2-hydroxyglutarate (25°C, pH 8.75, cofactor oxidized 2,6-dichlorophenolindophenol) [Engqvist 2009]
kcat/KM in Arabidopsis thaliana: 1.37 mM-1 s-1 for (R)-2-hydroxyglutarate (25°C, pH 8.75, cofactor oxidized 2,6-dichlorophenolindophenol) [Engqvist 2009]
Localisation in Arabidopsis thaliana: mitochondrion [Engqvist 2009, Araujo 2010]
Source tissue in Arabidopsis thaliana: leaf [Engqvist 2009, Araujo 2010]; root [Engqvist 2009]
Molecular weight in Arabidopsis thaliana: 61450 Da (gel filtration) [Engqvist 2009]
pH optimum in Arabidopsis thaliana: 8.5-9.5 [Engqvist 2009]
Cloning in Arabidopsis thaliana: expressed in Escherichia coli BLR cells [Engqvist 2009]
Names used in Arabidopsis thaliana: AtD-2HGDH [Engqvist 2009]; 2-hydroxyglutarate dehydrogenase [Araujo 2010]; D2HGDH [Araujo 2010]

Protein in Pseudomonas aeruginosa: PA0317 (Q9I6H4) [Quaye 2020]
Natural substrates and products in Pseudomonas aeruginosa: (S)-2-hydroxyglutarate + acceptor -> 2-oxoglutarate + reduced acceptor (necessary step in the serine biosynthetic pathway) [Quaye 2020]
Substrates and products in Pseudomonas aeruginosa: (R)-2-hydroxyglutarate + phenazine methosulfate -> 2-oxoglutarate + reduced phenazine methosulfate [Quaye 2020]; D-malate + phenazine methosulfate -> ? + reduced phenazine methosulfate [Quaye 2020]
Cofactors in Pseudomonas aeruginosa: FAD [Quaye 2020]
KM in Pseudomonas aeruginosa: 0.06 mM for (S)-2-hydroxyglutarate (pH 7.4, 25°C) [Quaye 2020]
kcat in Pseudomonas aeruginosa: 11 s-1 for (S)-2-hydroxyglutarate (pH 7.4, 25°C) [Quaye 2020]
Function in Pseudomonas aeruginosa: drug target (the dependence of Pseudomonas aeruginosa on PaD2HGDH makes the enzyme a potential therapeutic target against Pseudomonas aeruginosa) [Quaye 2020]; evolution (a phylogenetic tree analysis of D-2-hydroxyglutarate dehydrogenase from Pseudomonas aeruginosa, vanillyl alcohol oxidase, and human D-2-hydroxyglutarate dehydrogenase establishes genetic diversity among these enzymes) [Quaye 2020]; physiological function (the enzyme catalyzes a necessary step in the serine biosynthetic pathway) [Quaye 2020]
Cloning in Pseudomonas aeruginosa: expression in Escherichia coli strain Rosetta(DE3)pLysS [Quaye 2020]
Names used in Pseudomonas aeruginosa: D2HGDH [Quaye 2020]

Protein in Pseudomonas stutzeri A1501: studied in [Guo 2018, Zhang 2017]
Natural substrates and products in Pseudomonas stutzeri A1501: (R)-2-hydroxyglutarate + electron transfer flavoprotein -> 2-oxoglutarate + reduced electron transfer flavoprotein [Guo 2018]; (R)-2-hydroxyglutarate + acceptor -> 2-oxoglutarate + reduced acceptor [Zhang 2017]
Substrates and products in Pseudomonas stutzeri A1501: (R)-2-hydroxyglutarate + phenazinemethosulfate -> 2-oxoglutarate + reduced phenazinemethosulfate [Guo 2018]; (R)-2-hydroxyglutarate + cytochrome c -> 2-oxoglutarate + reduced cytochrome c [Zhang 2017]; (R)-2-hydroxyglutarate + electron transfer flavoprotein -> 2-oxoglutarate + reduced electron transfer flavoprotein [Zhang 2017]

References:
[Struys 2005] Struys, E.A.; Korman, S.H.; Salomons, G.S.; Darmin, P.S.; Achouri, Y.; van Schaftingen, E.; Verhoeven, N.M.; Jakobs, C. Mutations in phenotypically mild D-2-hydroxyglutaric aciduria (2005), Ann. Neurol., 58, 626-630.
[Engqvist 2009] Engqvist, M.; Drincovich, M.F.; Fluegge, U.I.; Maurino, V.G. Two D-2-hydroxy-acid dehydrogenases in Arabidopsis thaliana with catalytic capacities to participate in the last reactions of the methylglyoxal and beta-oxidation pathways (2009), J. Biol. Chem., 284, 25026-25037.
[Araujo 2010] Araujo, W.L.; Ishizaki, K.; Nunes-Nesi, A.; Larson, T.R.; Tohge, T.; Krahnert, I.; Witt, S.; Obata, T.; Schauer, N.; Graham, I.A.; Leaver, C.J.; Fernie, A.R. Identification of the 2-hydroxyglutarate and isovaleryl-CoA dehydrogenases as alternative electron donors linking lysine catabolism to the electron transport chain of Arabidopsis mitochondria (2010), Plant Cell, 22, 1549-1563.
[Lin 2015] Lin, A.P.; Abbas, S.; Kim, S.W.; Ortega, M.; Bouamar, H.; Escobedo, Y.; Varadarajan, P.; Qin, Y.; Sudderth, J.; Schulz, E.; Deutsch, A.; Mohan, S.; Ulz, P.; Neumeister, P.; Rakheja, D.; Gao, X.; Hinck, A.; Weintraub, S.T.; DeBerardinis, R.J.; Sill, H.; Dahia, P.L.; Aguiar, R.C. D2HGDH regulates alpha-ketoglutarate levels and dioxygenase function by modulating IDH2 (2015), Nat. Commun., 6, 7768.
[Quaye 2020] Quaye, J.A.; Gadda, G. Kinetic and bioinformatic characterization of D-2-hydroxyglutarate dehydrogenase from Pseudomonas aeruginosa PAO1 (2020), Biochemistry, 59, 4833-4844 .
[Toplak 2019] Toplak, M.; Brunner, J.; Schmidt, J.; Macheroux, P. Biochemical characterization of human D-2-hydroxyglutarate dehydrogenase and two disease related variants reveals the molecular cause of D-2-hydroxyglutaric aciduria (2019), Biochim. Biophys. Acta, 1867, 140255 .
[Guo 2018] Guo, X.; Zhang, M.; Cao, M.; Zhang, W.; Kang, Z.; Xu, P.; Ma, C.; Gao, C. D-2-Hydroxyglutarate dehydrogenase plays a dual role in L-serine biosynthesis and D-malate utilization in the bacterium Pseudomonas stutzeri (2018), J. Biol. Chem., 293, 15513-15523 .
[Zhang 2017] Zhang, W.; Zhang, M.; Gao, C.; Zhang, Y.; Ge, Y.; Guo, S.; Guo, X.; Zhou, Z.; Liu, Q.; Zhang, Y.; Ma, C.; Tao, F.; Xu, P. Coupling between D-3-phosphoglycerate dehydrogenase and D-2-hydroxyglutarate dehydrogenase drives bacterial L-serine synthesis (2017), Proc. Natl. Acad. Sci. USA, 114, E7574-E7582 .
[Berger 2019] Berger, R.S.; Ellmann, L.; Reinders, J.; Kreutz, M.; Stempfl, T.; Oefner, P.J.; Dettmer, K. Degradation of D-2-hydroxyglutarate in the presence of isocitrate dehydrogenase mutations (2019), Sci. Rep., 9, 7436 .